Olfr1195 (MGI:MGI:3031029)
GO-CAM causal activity model. Organism: Mus musculus.

Annotated activities:
- Or4c103 acts causally upstream of or within G protein-coupled receptor signaling pathway [sequence alignment: PMID 14611657]
- Or4c103 acts causally upstream of or within sensory perception of smell [sequence alignment: PMID 14611657]
- Or4c103 has olfactory receptor activity [sequence alignment: PMID 14611657]
Other statements:
- Or4c103 (located in membrane) [sequence alignment: PMID 14611657]